# ArsR regulon

Organism: Synechococcus sp. JA-3-3Ab
Source: RegPrecise 3
Regulator type: Transcription factor
Regulation mode: repressor
Size: 1 genes in 1 operons
Method: comparative genomics reconstruction; positions are relative to the first gene's start codon

Regulated operons:
- arsB. Site: AACAAGTTGTTTTGAT at -48 (score 5.1). Genes: arsB (CYA_1717): Arsenite transporter.

Biological process: Arsenic resistance
Effector: Arsenite
Regulator family: ArsR
Regulator locus tag: CYA_1125
Regulog: ArsR - Cyanobacteria
